# HIRA histone chaperone complex subunits
Organism: Homo sapiens
Source: HGNC, mainclass

Members (3):
CABIN1, HIRA, UBN1